diallyl phthalate
Xenopus laevis, Comparative Toxicogenomics Database, MeSH C049098

Interactions in context:
- diallyl phthalate inhibits the reaction [[6-fluorotestosterone co-treated with Norgestrel] binds to and results in increased activity of AR.L protein] (PMID 33049310)
- diallyl phthalate binds to and results in increased activity of ESR2.L protein (PMID 33049310)
